Caption: Relative contribution of 13C tracers to amino acids from hydrolyzed cell protein and glycogen of A. gossypii B2 grown on complex medium with rapeseed oil. The 13C labeling patterns of the amino acids were obtained at the end of the growth phase after 36 h. Respective contribution of [U13C] yeast extract (purple), [13C5] glutamate (light blue), and other media components (grey) are depicted by the bar next to the respective amino acid. The full length bar represents 100%. Data represent summed fractional labelings (SFLcorr), corrected for natural labeling and dilution effects through unlabeled pre-culture medium. Data were obtained from three independent replicates. Note that the conversion of citrate to isocitrate via aconitase most likely does not occur in the peroxisome []. 3PG, 3-phosphoplycerate; CH2-THF, 5,10-methylenetetrahydrofolate; AcCoA, acetyl-CoA; AKG, α-ketoglutarate; ALA, alanine; ARG, arginine; ASP, aspartate; CHO-THF, 10-formyltetrahydrofolate; CIT, citrate; DHAP, dihydroxyacetone phosphate; E4P, erythrose 4-phosphate; F6P, fructose 6-phosphate; FA, fatty acids; FOR, formate; G3P, glyceraldehyde 3-phosphate; G6P, glucose 6-phosphate; GAR, glycineamide ribonucleotide; GLU, glutamate; GLY, glycine; GLYC, glycerol; GLYOX, glyoxylate; GTP, guanosine triphosphate; HIS, histidine; ICIT, isocitrate; ILE, isoleucine; LEU, leucine; MAL, malate; OAA, oxaloacetate; PEP, phosphoenolpyruvate; PHE, phenylalanine; PP pathway, pentose phosphate pathway; PRO, proline; PYR, pyruvate; R5P, ribose 5-phosphate; Ru5P, ribulose 5-phosphate; S7P, sedoheptulose 7-phosphate; SER, serine; TCA cycle, tricarboxylic acid cycle; THF, tetrahydrofolate; THR, threonine; TYR, tyrosine; VAL, valine; Xu5P, xylulose 5-phosphate; YE, yeast extract
Paper: Metabolic flux analysis in Ashbya gossypii using 13C-labeled yeast extract: industrial riboflavin production under complex nutrient conditions. Susanne Katharina Schwechheimer, et al. Microb Cell Fact. 2018;17:162. PMC6190667, Fig. 3
Pathway figure: Relative contribution of 13C tracers to amino acids from hydrolyzed cell protein and glycogen of A. gossypii B2 grown on complex medium with rapeseed oil
